Pathway: tRNA modification
Organism: Hamiltonella defensa subsp. Acyrthosiphon pisum (strain 5AT)

Class: tRNA modification

Member: Sulfur carrier protein TusA, gene tusA (HDEF_0517), UniProt C4K3X8
  Location: Cytoplasm
  Function: Sulfur carrier protein involved in sulfur trafficking in the cell. Part of a sulfur-relay system required for 2-thiolation during synthesis of 2-thiouridine of the modified wobble base 5-methylaminomethyl-2-thiouridine (mnm(5)s(2)U) in tRNA. Interacts with IscS and stimulates its cysteine desulfurase activity. Accepts an activated sulfur from IscS, which is then transferred to TusD, and thus determines the direction of sulfur flow from IscS to 2-thiouridine formation. Also appears to be involved in sulfur transfer for the biosynthesis of molybdopterin.
  Evidence for the pathway: by sequence model
